A KEGG ortholog group

Functional classification:
  KEGG Orthology (KO) > Brite Hierarchies > Protein families: metabolism > Polyketide biosynthesis proteins
  KEGG Orthology (KO) > Brite Hierarchies > Protein families: metabolism > Cytochrome P450
  Polyketide biosynthesis proteins > Polyketide tailoring proteins > Oxygenase
  Cytochrome P450 > Cytochrome P450, fungi type > CYP655 family

Name of this ortholog: cytochrome P450 monooxygenase
KEGG ortholog K15388
Symbol: APDE, CYP655

Cross-references:
  COG: COG2124

References:
  Bergmann S et al. Genomics-driven discovery of PKS-NRPS hybrid metabolites from Aspergillus nidulans. Nat Chem Biol 3:213-7 (2007) doi:10.1038/nchembio869
